Makhlouf2020 - No treatment model of the role of CD4 T cells in tumor-immune interactions (BioModels BIOMD0000001042)

Organism: Homo sapiens
Publication: PMID 32148558
Annotated as: GO:0002418, DOID:162, NCIT:C18670

This ordinary differential equation model simulating the interactions between tumor and immune cells is detailed in the publication: Ahmed M. Makhlouf, Lamiaa El-Shennawy, Hesham A. Elkaranshawy, "Mathematical Modelling for the Role of CD4+T Cells in Tumor-Immune Interactions", Comput Math Methods Med. 2020 Feb 19;2020:7187602. doi: 10.1155/2020/7187602
Comment: This no treatment model is described by equations 1-7 of the publication manuscript.
Abstract: Mathematical modelling has been used to study tumor-immune cell interaction. Some models were proposed to examine the effect of circulating lymphocytes, natural killer cells, and CD8+T cells, but they neglected the role of CD4+T cells. Other models were constructed to study the role of CD4+T cells but did not consider the role of other immune cells. In this study, we propose a mathematical model, in the form of a system of nonlinear ordinary differential equations, that predicts the interaction between tumor cells and natural killer cells, CD4+T cells, CD8+T cells, and circulating lymphocytes with or without immunotherapy and/or chemotherapy. This system is stiff, and the Runge–Kutta method failed to solve it. Consequently, the “Adams predictor-corrector” method is used. The results reveal that the patient’s immune system can overcome small tumors; however, if the tumor is large, adoptive therapy with CD4+T cells can be an alternative to both CD8+T cell therapy and cytokines in some cases. Moreover, CD4+T cell therapy could replace chemotherapy depending upon tumor size. Even if a combination of chemotherapy and immunotherapy is necessary, using CD4+T cell therapy can better reduce the dose of the associated chemotherapy compared to using combined CD8+T cells and cytokine therapy. Stability analysis is performed for the studied patients. It has been found that all equilibrium points are unstable, and a condition for preventing tumor recurrence after treatment has been deduced. Finally, a bifurcation analysis is performed to study the effect of varying system parameters on the stability, and bifurcation points are specified. New equilibrium points are created or demolished at some bifurcation points, and stability is changed at some others. Hence, for systems turning to be stable, tumors can be eradicated without the possibility of recurrence. The proposed mathematical model provides a valuable tool for designing patients’ treatment intervention strategies.

Compartments: Tumor_microenvironment (size 1) NCIT:C94498

Species
- Tumor_cells: initial 1e+07; CL:0001063
- NK_cells: initial 1000; CL:0000623
- CD8_T_cells: initial 100; CL:0000625
- CD4_T_cells: initial 1e+06; CL:0000492
- Circulating_lymphocytes: initial 6e+10; CL:0000542; CL:0000080
- IL-2: symbol IL_2; initial 100000; PR:000001379

Reactions
1. Tumour_growth: (nothing) => Tumor_cells
   rate = Tumor_microenvironment * Rate_Law_for_Tumour_growth(a, Tumor_cells, b)
   GO:0008283
2. Tumour_death: Tumor_cells => (nothing)
   modifiers: NK_cells (raises the rate), IL-2 (raises the rate)
   rate = Tumor_microenvironment * Rate_Law_for_Tumour_death(c, NK_cells, Tumor_cells, D, c_1, a_1, IL_2)
   GO:0008219, GO:0001906
3. NK_cell_production: (nothing) => NK_cells
   modifiers: Circulating_lymphocytes (raises the rate), Tumor_cells
   rate = Tumor_microenvironment * Rate_Law_for_NK_cell_production(e, Circulating_lymphocytes, g, Tumor_cells, h, NK_cells)
   GO:0008283
4. NK_cell_depletion: NK_cells => (nothing)
   modifier: Tumor_cells (raises the rate)
   rate = Tumor_microenvironment * Rate_Law_for_NK_cell_depletion(f, NK_cells, p, Tumor_cells)
   GO:0008219
5. CD8_T_cell_production: (nothing) => CD8_T_cells
   modifiers: Tumor_cells (raises the rate), NK_cells (raises the rate), Circulating_lymphocytes (raises the rate), IL-2
   rate = Tumor_microenvironment * Rate_Law_for_CD8_T_cell_production(j, D, Tumor_cells, k, CD8_T_cells, r_1, NK_cells, r_2, Circulating_lymphocytes, p_i, IL_2, g_i)
   GO:0042098
6. CD8_T_cell_depletion: CD8_T_cells => (nothing)
   modifiers: Tumor_cells (raises the rate), NK_cells (raises the rate)
   rate = Tumor_microenvironment * Rate_Law_for_CD8_T_cell_depletion(m, CD8_T_cells, q, Tumor_cells, u, NK_cells)
   GO:0008219
7. CD4_T_cell_production: (nothing) => CD4_T_cells
   modifiers: Tumor_cells (raises the rate), IL-2 (raises the rate)
   rate = Tumor_microenvironment * Rate_Law_for_CD4_T_cell_production(beta_1, Tumor_cells, alpha_1, IL_2)
   GO:0042098
8. CD4_T_cell_depletion: CD4_T_cells => (nothing)
   modifier: Tumor_cells (raises the rate)
   rate = Tumor_microenvironment * Rate_Law_for_CD4_T_cell_depletion(mu_1, CD4_T_cells, delta_2, Tumor_cells)
   GO:0008219
9. Circulating_lymphocyte_production: (nothing) => Circulating_lymphocytes
   rate = Tumor_microenvironment * Constant_flux__irreversible(alpha)
   GO:0008283
10. Circulating_lymphocyte_depletion: Circulating_lymphocytes => (nothing)
   rate = Tumor_microenvironment * beta * Circulating_lymphocytes
   GO:0008219
11. IL-2_production: (nothing) => IL-2
   modifiers: Tumor_cells (raises the rate), CD4_T_cells (raises the rate)
   rate = Tumor_microenvironment * Rate_Law_for_IL_2_production(beta_2, Tumor_cells, alpha_2, CD4_T_cells)
12. IL-2_depletion: IL-2 => (nothing)
   rate = Tumor_microenvironment * mu_i * IL_2

Rules and equations
- D = d * (CD8_T_cells / (Tumor_cells + 1e-10))^l / (s + (CD8_T_cells / (Tumor_cells + 1e-10))^l)

Functions
- Constant_flux__irreversible(v) = v
- Rate_Law_for_Tumour_growth(a, T, b) = a * T * (1 - b * T)
- Rate_Law_for_CD4_T_cell_production(beta_1, T, alpha_1, I) = beta_1 * T / (alpha_1 + T) * I
- Rate_Law_for_NK_cell_production(e, C, g, T, h, N) = e * C + g * T^2 / (h + T^2) * N
- Rate_Law_for_IL_2_production(beta_2, T, alpha_2, Y) = beta_2 * T / (alpha_2 + T) * Y
- Rate_Law_for_CD8_T_cell_production(j, D, T, k, L, r_1, N, r_2, C, p_i, I, g_i) = j * D^2 * T^2 / (k + D^2 * T^2) * L + (r_1 * N + r_2 * C) * T + p_i * I / (g_i + I) * L
- Rate_Law_for_NK_cell_depletion(f, N, p, T) = f * N + p * N * T
- Rate_Law_for_CD4_T_cell_depletion(mu_1, Y, delta_2, T) = mu_1 * Y + delta_2 * T * Y
- Rate_Law_for_CD8_T_cell_depletion(m, L, q, T, u, N) = m * L + q * L * T + u * N * L^2
- Rate_Law_for_Tumour_death(c, N, T, D, c_1, a_1, I) = c * N * T + D * T + c_1 * T / (a_1 + T) * I

Parameters
a = 0.431 1/d; a_1 = 100000 #; b = 1.02e-09 1/#; c = 6.41e-11 1/d*#; c_1 = 0.2 #/d; d = 2.34 1/d; e = 2.08e-07 1/d; f = 0.0412 1/d; g = 0.0125 1/d; g_i = 2e+07 #^2; h = 2.02e+07 #^2; j = 0.0249 1/d
k = 3.66e+07 #^2; l = 2.09; m = 0.204 1/d; p = 3.42e-06 1/#*d; p_i = 0.125 1/d; q = 1.42e-06 1/d*#; r_1 = 1.1e-07 1/d*#; r_2 = 6.5e-11 1/#*d; s = 0.0839; u = 3e-10 1/#^2*d; alpha = 7.5e+08 #/d; alpha_1 = 1000 #
alpha_2 = 1000 #; beta = 0.012 1/d; beta_1 = 0.835 #/d; beta_2 = 5.4 1/#*d; mu_1 = 0.1 1/d; mu_i = 10 1/d; delta_2 = 1e-07 1/#*d